Type: protein
Organism: Homo sapiens

Targets:
[this protein] is a component of OST-A complex (complex). PMID 31831667
[this protein] is a component of OST-B complex (complex). PMID 31831667

Regulator: OST4
Identifier: P0C6T2
Protein name: Dolichyl-diphosphooligosaccharide--protein glycosyltransferase subunit 4